# MLLT1 (MLLT1 super elongation complex subunit)

Organism: Homo sapiens
Source: CollecTRI2
Regulator class: candidate transcription cofactor
Content: signed links from curated resources and from text mining of abstracts (ExTRI2); counts in brackets are statements of an increase or a decrease

Activated targets (11):
- BCL6 (BCL6 transcription repressor): ExTRI2; PMID 31395741
- CDK6 (cyclin dependent kinase 6): ExTRI2; PMID 24736461
- HOXA7 (homeobox A7): ExTRI2; PMID 12665591
- HOXA9 (homeobox A9): ExTRI2; PMID 33967269
- IFNG (interferon gamma): ExTRI2; PMID 35763909
- IKZF3 (IKAROS family zinc finger 3): ExTRI2; PMID 38018448
- MECOM (MDS1 and EVI1 complex locus): ExTRI2 (2 up, 0 down); PMID 22553314, 36269819
- MYC (MYC proto-oncogene, bHLH transcription factor): ExTRI2 (2 up, 1 down); PMID 34079898, 26635203, 30066088, 36645983, 33596420
- RUNX1 (RUNX family transcription factor 1): ExTRI2; PMID 22689058
- TNFAIP3 (TNF alpha induced protein 3): ExTRI2; PMID 24012418
- ZNF521 (zinc finger protein 521): ExTRI2; PMID 28412727

Repressed targets (2):
- ALOX5 (arachidonate 5-lipoxygenase): ExTRI2; PMID 30291962
- CX3CR1 (C-X3-C motif chemokine receptor 1): ExTRI2 (0 up, 2 down); PMID 31833017

Targets with no sign in the literature, given a positive sign by the database's default rules (5):
- DOT1L (DOT1 like histone lysine methyltransferase): ExTRI2; PMID 23996074
- FAT1 (FAT atypical cadherin 1): ExTRI2; PMID 27050521
- GATA3 (GATA binding protein 3): ExTRI2; PMID 27912316
- MRGPRX1 (MAS related GPR family member X1): ExTRI2; PMID 31350433
- MYB (MYB proto-oncogene, transcription factor): ExTRI2; PMID 34079898
